# elovl6, ELOVL fatty acid elongase 6 (Danio rerio)

Lipid-related gene in the LIPID MAPS Proteome Database (LMP011530). Gene ID 317738. UniProt Q6PC64.

Synonyms: lce; cb618; zgc:73089
Alternate names: elongation of very long chain fatty acids protein 6; ELOVL FA elongase 6; long-chain fatty-acyl elongase; 3-keto acyl-CoA synthase elovl6; very-long-chain 3-oxoacyl-CoA synthase 6; ELOVL family member 6, elongation of long chain fatty acids
EC Number: 2.3.1.199
Catalytic Activity: A very-long-chain acyl-CoA + malonyl-CoA = CoA + a very-long-chain 3-oxoacyl-CoA + CO(2).
Function: Condensing enzyme that catalyzes the synthesis of saturated and monounsaturated fatty acids. {ECO:0000250}.
Similarity: Belongs to the ELO family. {ECO:0000305}.
Subcellular Location: Endoplasmic reticulum membrane {ECO:0000305}; Multi-pass membrane protein {ECO:0000305}.
KEGG pathways: Biosynthesis of unsaturated fatty acids; Fatty acid elongation
Reactome pathways: Activation of gene expression by SREBF (SREBP)
GO function: transferase activity (IEA)
GO process: fatty acid elongation, saturated fatty acid (ISS); long-chain fatty acid biosynthetic process (ISS)
GO component: endoplasmic reticulum (ISS); integral component of membrane (IEA)
Domains: ELO family